YAR009C (SGD:S000000067)
Organism: Saccharomyces cerevisiae S288C
Type: Gene Ontology causal activity model

Annotated activities:
- YAR009C has DNA-directed DNA polymerase activity [PMID 9582191]
- YAR009C has RNA binding [PMID 9582191]
- YAR009C has RNA nuclease activity [PMID 9582191]
- YAR009C has RNA-directed DNA polymerase activity [PMID 9582191]
- YAR009C acts in retrotransposition [PMID 9582191]
- YAR009C has peptidase activity [PMID 9582191]
Other statements:
- YAR009C (located in cytoplasm) [PMID 22842922]
- YAR009C (located in nucleus) [PMID 9448009]
- YAR009C (located in retrotransposon nucleocapsid) [PMID 9582191]